Protein: Sln (sarcolipin)
Species: Mus musculus
Database: PhosphoSitePlus regulatory sites
Protein type: Endoplasmic reticulum; Membrane protein, integral
UniProt: Q9CQD6

Modified sites with a known effect (1):
- T5 phosphorylation: ___MERStQELFINF | domain Sarcolipin | function: molecular association, regulation; enzymatic activity, altered | protein binding: SERCA2 (induced) | note: sarcolipin T5A mutant results in abnormal Ca2+ handling and subsequent cardiac remodeling and dysfunction | PMID 16461894; 25671318
